Organism: Homo sapiens

Complexes listed under this subunit:
PAR4-BACE1 complex: BACE1, [this subunit] [CORUM, Compleat; PMID 15671026]

Subunit: PAWR